MNXR173458: UDP-D-galacturonate:1,4-alpha-poly-D-galacturonate 4-alpha-D-galacturonosyltransferase

Reaction: UDP-alpha-D-galacturonate = UDP + Pectate
Not balanced or not checked.
Compounds:
- UDP-alpha-D-galacturonate (MNXM1092; chebi:57635), C15H19N2O18P2, charge -3, SMILES O=C1C=CN([C@@H]2O[C@H](COP(=O)([O-])OP(=O)([O-])O[C@H]3O[C@H](C(=O)[O-])[C@H](O)[C@H](O)[C@H]3O)[C@@H](O)[C@H]2O)C(=O)N1
- UDP (MNXM1102128; chebi:58223), C9H11N2O12P2, charge -3, SMILES O=C1C=CN([C@@H]2O[C@H](COP(=O)([O-])OP(=O)([O-])[O-])[C@@H](O)[C@H]2O)C(=O)N1
- Pectate (MNXM739248; sabiorkM:5104), C18H26O19, charge 0, SMILES O=C(O)[C@H]1O[C@H](O[C@@H]2[C@H](O)[C@@H](O)[C@@H](O[C@@H]3[C@H](O)[C@@H](O)[C@H](O)O[C@@H]3C(=O)O)O[C@@H]2C(=O)O)[C@H](O)[C@@H](O)[C@H]1O
EC numbers: 2.4.1.43 (polygalacturonate 4-alpha-galacturonosyltransferase)

The same reaction in each source database:
- ModelSEED rxn15573 (UDP-D-galacturonate:1,4-alpha-poly-D-galacturonate 4-alpha-D-galacturonosyltransferase; R06072): UDPgalacturonate = UDP + Pectate
